MNXR130358: reaction in the MetaNetX namespace

Reaction: 5alpha-Dihydrotestosterone-17beta-sulfate (MNXM164355) + NADPH (MNXM738702) = 5alpha-Androstan-3alpha-hydroxy-17beta-sulfate (MNXM166577) + NADP(+) (MNXM5)
Not balanced or not checked.
Compounds:
- 5alpha-Dihydrotestosterone-17beta-sulfate (MNXM164355; sabiorkM:26323)
- NADPH (MNXM738702; chebi:57783), C21H26N7O17P3, charge -4, SMILES NC(=O)C1=CN([C@@H]2O[C@H](COP(=O)([O-])OP(=O)([O-])OC[C@H]3O[C@@H](N4C=NC5=C4N=CN=C5N)[C@H](OP(=O)([O-])[O-])[C@@H]3O)[C@@H](O)[C@H]2O)C=CC1
- 5alpha-Androstan-3alpha-hydroxy-17beta-sulfate (MNXM166577; sabiorkM:26324)
- NADP(+) (MNXM5; chebi:58349), C21H25N7O17P3, charge -3, SMILES NC(=O)C1=CC=C[N+]([C@@H]2O[C@H](COP(=O)([O-])OP(=O)([O-])OC[C@H]3O[C@@H](N4C=NC5=C4N=CN=C5N)[C@H](OP(=O)([O-])[O-])[C@@H]3O)[C@@H](O)[C@H]2O)=C1
EC numbers: 1.1.1

The same reaction in each source database:
- SABIO-RK 11260: NADPH + 5alpha-Dihydrotestosterone-17beta-sulfate = NADP+ + 5alpha-Androstan-3alpha-hydroxy-17beta-sulfate
